Zfp42 (MGI:MGI:99187)
Organism: Mus musculus
Type: Gene Ontology causal activity model

Annotated activities:
- Zfp42 acts causally upstream of or within genomic imprinting [mutant phenotype: PMID 21233130]
- Zfp42 acts causally upstream of or within in utero embryonic development [mutant phenotype: PMID 21233130]
- Zfp42 acts causally upstream of or within spermatid development (occurs in seminiferous tubule) [mutant phenotype: PMID 21641340]
- Zfp42 acts causally upstream of or within cellular response to leukemia inhibitory factor [expression pattern: PMID 20439489]
- Zfp42 has protein binding; input Yaf2 [physical interaction: PMID 21530438]
- Zfp42 has protein binding; input Eed [physical interaction: PMID 21530438]
- Zfp42 has protein binding; input Rnf2 [physical interaction: PMID 21530438]
- Zfp42 has protein binding; input Ring1 [physical interaction: PMID 21530438]
- Zfp42 has protein binding; input Rybp [physical interaction: PMID 21530438]
- Zfp42 has sequence-specific DNA binding [direct assay: PMID 21530438]
Other statements:
- Zfp42 (located in cytoplasm) [direct assay: PMID 21530438]
- Zfp42 (located in nucleus) [direct assay: PMID 21530438]
- Zfp42 (part of protein-containing complex) [direct assay: PMID 21530438]